Temporal
Organism: Homo sapiens
Source: UniProt tissue, tissue

Members (7):
- CELF4, DDO, DISC1, HCAR1, NPRL2, NPRL3, PLD3